Pathway figure: Precocious Metamorphosis in the Juvenile Hormone–Deficient Mutant of the Silkworm, Bombyx mori
Paper: Precocious Metamorphosis in the Juvenile Hormone–Deficient Mutant of the Silkworm, Bombyx mori . Takaaki Daimon, et al. PLoS Genet. 2012 Mar;8(3):e1002486. PMC3297569, F6

Caption: (A) In the B. mori CA, constitutive CYP15C1 expression allows the consistent conversion of homo-FAs to JHAs (predominantly JHA I and II in Lepidoptera). When JHAMT is expressed in CA, JHAs are further converted to JHs, and released from CA, thereby preventing precocious metamorphosis. When JHAMT expression is shut off (e.g., in the prepupal stage), JHAs are likely to be released from CA. (B) In CA of the mod strain, homo-FAs are not converted to JHAs because of the loss of CYP15C1, but instead, homo-FAs are converted to ethyl-branched homologs of MF (homo-MFs, i.e., unepoxidized JH I and II) by JHAMT. The loss of CYP15C1 does not allow the conversion of homo-MFs to the authentic JHs. Therefore, neither JHs is synthesized in nor released from CA of the mod strain, thereby causing precocious metamorphosis. The synthesized homo-MFs might be released from CA of the mod strain, similar to that of higher dipteran insects . JH I: R1 = R2 = C2H5, JH II: R1 = C2H5, R2 = CH3.
